Curated chemical-gene interactions, Comparative Toxicogenomics Database
Organism: Oryzias latipes

Effects on cell and tissue processes:
- [bisphenol A affects amino acid metabolic process] which results in increased abundance of the compound, in Ovary (PMID 37581432)

Compound: Valine (MeSH D014633)
